Oncogenic signaling can drive changes in the transcription of tRNA genes
The Role of tRNA-Centered Translational Regulatory Mechanisms in Cancer. Yuanjian Shi, et al. Cancers (Basel). 2024 Jan;16(1). PMC10778012, F1

Oncogenic signaling can drive changes in the transcription of tRNA genes. Oncogenic signaling pathways such as AKT, mTOR, RAS-MAPK, and MYC can cause alterations in tRNA gene transcription, resulting in an overall increase in tRNA expression. This, in turn, may encourage the translation of tumor-promoting mRNAs based on codon use bias, in which mRNAs with codons that match the tRNA pool are more likely to be translated. For example, the tRNA pools of cancer cells correspond to the codon use of transcripts involved in cell proliferation and cycle

Automatic matches of the figure's words to Homo sapiens gene names (unchecked): MTOR, MYC, MT-TA
